# References for The Spirochaete Outer Membrane Porin (S-OMP) Family (TC 1.B.56)

Thein, M., I. Bunikis, K. Denker, C. Larsson, S. Cutler, M. Drancourt, T.G. Schwan, R. Mentele, F. Lottspeich, S. Bergström, and R. Benz. (2008). Oms38 is the first identified pore-forming protein in the outer membrane of relapsing fever spirochetes. J. Bacteriol. 190: 7035-7042.